Pathway figure: Proposed model of the flowering regulatory pathway controlled by RFS
Paper: The Rice CHD3/Mi-2 Chromatin Remodeling Factor Rolled Fine Striped Promotes Flowering Independent of Photoperiod. Hyeryung Yoon, et al. Int J Mol Sci. 2021 Feb;22(3):1303. PMC7865970, F7
Possible Homo sapiens genes, matched automatically to the figure's text: EHD1, RFT1

Caption: Proposed model of the flowering regulatory pathway controlled by RFS. RFS downregulates Ghd7 in LDs and upregulates Ehd1 in LD and SD conditions to induce the floral transition. Arrows represent upregulation, and lines ending with bars represent downregulation. Solid and dashed lines indicate direct and indirect regulation, respectively.
